MNXR144087: reaction in the MetaNetX namespace

Reaction: D-glucose + 1,2,6-tris-O-galloyl-beta-D-glucose = 1,6-bis-O-galloyl-beta-D-glucose + 1-O-galloyl-beta-D-glucose
Mass and charge balanced.
EC numbers: 2.3.1

The same reaction in each source database:
- MetaCyc RXN-8716: 1-O,6-O-digalloyl-beta-D-glucose + 1-O-galloyl-beta-D-glucose => 1,2,6-trikis-O-galloyl-beta-D-glucose + D-glucopyranose
- ModelSEED rxn48435: beta-Glucogallin + 1-O,6-O-Digalloyl-beta-D-glucose = D-Glucose + 1-O,2-O,6-O-Trigalloyl-beta-D-glucose
